Recent advances in immune checkpoint inhibitors for non-small lung cancer treatment
Recent advances in immune checkpoint inhibitors for non-small lung cancer treatment. Reem Altaf, et al. Front Oncol. 2022;12:1014156. PMC9552217, F3

Mechanism of inhibition of TIM3 pathway by ligands.
